Left side:
- dodecanoyl-CoA [lauroyl-CoA(4−)]: CHEBI:57375; formula C33H54N7O17P3S, charge -4; SMILES CCCCCCCCCCCC(=O)SCCNC(=O)CCNC(=O)[C@H](O)C(C)(C)COP(=O)([O-])OP(=O)([O-])OC[C@H]1O[C@@H](n2cnc3c(N)ncnc32)[C@H](O)[C@@H]1OP(=O)([O-])[O-]
- 3 x malonyl-CoA [malonyl-CoA(5−)]: CHEBI:57384; formula C24H33N7O19P3S, charge -5; SMILES CC(C)(COP(=O)([O-])OP(=O)([O-])OC[C@H]1O[C@@H](n2cnc3c(N)ncnc32)[C@H](O)[C@@H]1OP(=O)([O-])[O-])[C@@H](O)C(=O)NCCC(=O)NCCSC(=O)CC(=O)[O-]
- 3 x H(+) [hydron]: CHEBI:15378; formula H, charge 1; SMILES [H+]
Right side:
- 4-hydroxy-6-(2-oxotridecyl)pyran-2-one: CHEBI:84150; formula C18H28O4, charge 0; SMILES CCCCCCCCCCCC(=O)Cc1cc(O)cc(=O)o1
- 3 x CO2 [carbon dioxide]: CHEBI:16526; formula CO2, charge 0; SMILES O=C=O
- 4 x CoA [coenzyme A(4−)]: CHEBI:57287; formula C21H32N7O16P3S, charge -4; SMILES CC(C)(COP(=O)([O-])OP(=O)([O-])OC[C@H]1O[C@@H](n2cnc3c(N)ncnc32)[C@H](O)[C@@H]1OP(=O)([O-])[O-])[C@@H](O)C(=O)NCCC(=O)NCCS
Reaction SMILES (left to right): CCCCCCCCCCCC(=O)SCCNC(=O)CCNC(=O)[C@H](O)C(C)(C)COP(=O)([O-])OP(=O)([O-])OC[C@H]1O[C@@H](N2C=NC3=C2N=CN=C3N)[C@H](O)[C@@H]1OP(=O)([O-])[O-].CC(C)(COP(=O)([O-])OP(=O)([O-])OC[C@H]1O[C@@H](N2C=NC3=C2N=CN=C3N)[C@H](O)[C@@H]1OP(=O)([O-])[O-])[C@@H](O)C(=O)NCCC(=O)NCCSC(=O)CC(=O)[O-].CC(C)(COP(=O)([O-])OP(=O)([O-])OC[C@H]1O[C@@H](N2C=NC3=C2N=CN=C3N)[C@H](O)[C@@H]1OP(=O)([O-])[O-])[C@@H](O)C(=O)NCCC(=O)NCCSC(=O)CC(=O)[O-].CC(C)(COP(=O)([O-])OP(=O)([O-])OC[C@H]1O[C@@H](N2C=NC3=C2N=CN=C3N)[C@H](O)[C@@H]1OP(=O)([O-])[O-])[C@@H](O)C(=O)NCCC(=O)NCCSC(=O)CC(=O)[O-].[H+].[H+].[H+]>>CCCCCCCCCCCC(=O)CC1=CC(O)=CC(=O)O1.O=C=O.O=C=O.O=C=O.CC(C)(COP(=O)([O-])OP(=O)([O-])OC[C@H]1O[C@@H](N2C=NC3=C2N=CN=C3N)[C@H](O)[C@@H]1OP(=O)([O-])[O-])[C@@H](O)C(=O)NCCC(=O)NCCS.CC(C)(COP(=O)([O-])OP(=O)([O-])OC[C@H]1O[C@@H](N2C=NC3=C2N=CN=C3N)[C@H](O)[C@@H]1OP(=O)([O-])[O-])[C@@H](O)C(=O)NCCC(=O)NCCS.CC(C)(COP(=O)([O-])OP(=O)([O-])OC[C@H]1O[C@@H](N2C=NC3=C2N=CN=C3N)[C@H](O)[C@@H]1OP(=O)([O-])[O-])[C@@H](O)C(=O)NCCC(=O)NCCS.CC(C)(COP(=O)([O-])OP(=O)([O-])OC[C@H]1O[C@@H](N2C=NC3=C2N=CN=C3N)[C@H](O)[C@@H]1OP(=O)([O-])[O-])[C@@H](O)C(=O)NCCC(=O)NCCS
Status: approved, chemically balanced.

Enzymes curated in Swiss-Prot (2 proteins, 1 organisms):
- Mycobacterium tuberculosis (strain ATCC 25618 / H37Rv): pks18, Alpha-pyrone synthesis polyketide synthase-like Pks18 (P9WPF1; physiological direction left-to-right; experimental; PMID:12941968, PMID:15286723, PMID:15984864); pks11, Methyl-branched alkylpyrone synthesis polyketide synthase-like Pks11 (P9WPF3; physiological direction left-to-right; experimental; PMID:12941968)

Literature: PMID:15984864, PMID:15286723, PMID:12941968

These participants make up RHEA:43368: dodecanoyl-CoA + 3 malonyl-CoA + 3 H(+) = 4-hydroxy-6-(2-oxotridecyl)pyran-2-one + 3 CO2 + 4 CoA
